# tRNA Asn
KEGG ortholog K14220
Symbol: tRNA-Asn

Pathways:
Aminoacyl-tRNA biosynthesis (map00970)

Functional classification:
KEGG Orthology (KO) > Brite Hierarchies > RNA family > Non-coding RNAs
Non-coding RNAs > Transfer RNA

Genes in model organisms:
Homo sapiens (human): TRN-GTT2-1, TRN-GTT2-4, TRN-GTT8-1, TRN-GTT2-3, TRN-GTT1-1, TRN-GTT2-8, TRN-GTT2-5, TRN-GTT9-2, TRN-GTT2-6, TRN-GTT3-1, TRN-GTT2-2, TRN-GTT27-1, TRN-GTT9-1, TRN-GTT25-1, TRN-GTT10-1, TRN-GTT24-1, TRN-GTT5-1, TRN-GTT7-1, TRN-GTT26-1, TRNAN-GUU, MT-TN, TRN-GTT2-7, TRN-GTT4-1, TRN-GTT6-1
Mus musculus (house mouse): mt-Tn
Drosophila melanogaster (fruit fly): trnN
Caenorhabditis elegans (nematode): F27D4.t1, F28F5.t1, F41D9.t3, F52H2.10, F52H2.t2, F57G8.12, F57G8.13, F57G8.t1, F57G8.t2, F57G8.t3, F57G8.t4, K02E2.15, K02E2.t1, R04F11.t1, T04F8.15, T04F8.t1, T09F5.t1, W06D4.9, W06D4.t1, Y116F11A.9, Y116F11A.t1, Y38H6A.10, Y38H6A.t1, Y43F4A.5, Y43F4A.t2, ZK154.t1, ZK154.t2, ZK154.t5, ZK507.t1
Saccharomyces cerevisiae (budding yeast): YNCC0005W, YNCF0004C, YNCG0031W, YNCK0003W, YNCL0050C, YNCN0003W, YNCN0017W, YNCO0005W, YNCO0018W, YNCP0019W, tN(GUU)Q
Arabidopsis thaliana (thale cress): AT1G05390, AT1G15090, AT1G26430, AT1G52170, AT1G69300, AT2G01160, AT2G07764, AT2G18310, AT2G32110, AT2G36140, AT3G50895, AT4G12405, AT4G22635, AT5G37795, AT5G65615, AT5G66535, trnN, trnN(GTT)
Escherichia coli K-12 MG1655: asnT, asnW, asnU, asnV
Bacillus subtilis subsp. subtilis 168: trnI-Asn, trnD-Asn, trnS-Asn, trnB-Asn
Rattus norvegicus (rat): Trnn
Danio rerio (zebrafish): trnan-guu, trnai-gau, trnan-auu, trnaa-ggc, trnay-gua, mt-tn
Schizosaccharomyces pombe (fission yeast): SPOM_SPCTRNAASN.05, SPOM_SPCTRNAASN.06, SPOM_SPBTRNAASN.02, SPOM_SPBTRNAASN.01, SPOM_SPBTRNAASN.03, SPOM_SPBTRNAASN.04, SPOM_SPATRNALYS.03, SPOM_SPATRNALYS.02, trnN(guu), ScpofMt15
Oryza sativa japonica (Japanese rice): OrsajCt152, OrsajCt154
Mycobacterium tuberculosis H37Rv: asnT
Pseudomonas aeruginosa PAO1: PA3139.1, PA4541.3
Synechocystis sp. PCC 6803: trnN-GUU

References:
Komine Y et al. Genomic organization and physical mapping of the transfer RNA genes in Escherichia coli K12. J Mol Biol 212:579-98 (1990) PMID:2184240
Hao H and Moraes CT. A disease-associated G5703A mutation in human mitochondrial DNA causes a conformational change and a marked decrease in steady-state levels of mitochondrial tRNA(Asn). Mol Cell Biol 17:6831-7 (1997) PMID:9372914
